Source: MetaCyc pathway diagram

Processes:
1. H+ + O2 + (2S)-pinocembrin + NADPH => NADP+ + H2O + 2,5,7-trihydroxyflavanone
   catalysed by: flavanone 2-hydroxylase
2. H+ + 2,5,7-trihydroxyflavanone => 1-phenyl-3-(2,4,6-trihydroxyphenyl)propane-1,3-dione
3. 1-phenyl-3-(2,4,6-trihydroxyphenyl)propane-1,3-dione + UDP-α-D-glucose => UDP + H+ + 1-phenyl-3-(3-C-glucosyl-2,4,6-trihydroxyphenyl)propane-1,3-dione
   catalysed by: flavonoid C-glucosyltransferase; CGTa (needs or is activated by Al3+)
4. 1-phenyl-3-(3-C-glucosyl-2,4,6-trihydroxyphenyl)propane-1,3-dione => H+ + H2O + 6-C-glucosyl chrysin
   catalysed by: 2-hydroxyflavanone-C-glucoside dehydratase
5. 1-phenyl-3-(3-C-glucosyl-2,4,6-trihydroxyphenyl)propane-1,3-dione => 8-C-glucosyl chrysin + H2O

The pathway described above is: pinocembrin C-glucosylation

Identifier: PWY-7189
